IL28A: innate immunity interactions
Curated in InnateDB. Organism: Homo sapiens.

IL28A interacts with POLR2F (transcriptional regulation; IL28A dna). chromatin immunoprecipitation assay, lymphocyte, Burkitt lymphoma cell line, PMID 23994473
MIR208B interacts with IL28A (transcriptional regulation; MIR208B rna, IL28A dna). coimmunoprecipitation, hepatocyte, hepatoma cell line, PMID 24241692
MIR499A interacts with IL28A (transcriptional regulation; MIR499A rna, IL28A dna). coimmunoprecipitation, hepatocyte, hepatoma cell line, PMID 24241692